# NTS
Type: protein
Organism: Homo sapiens
Identifier: P30990
Protein name: Neurotensin/neuromedin N

Targets:
NTS up-regulates NTSR1 by binding. PMID 1331689
NTS down-regulates NTSR2 by binding. PMID 9851594